Pathway: tRNA-queuosine biosynthesis
Organism: Burkholderia lata (strain ATCC 17760 / DSM 23089 / LMG 22485 / NCIMB 9086 / R18194 / 383)

Class: tRNA modification

Member: S-adenosylmethionine:tRNA ribosyltransferase-isomerase, gene queA (Bcep18194_A3811), UniProt Q39JF4, EC 2.4.99.17
  7-aminomethyl-7-carbaguanosine(34) in tRNA + S-adenosyl-L-methionine = epoxyqueuosine(34) in tRNA + adenine + L-methionine + 2 H(+) [RHEA:32155]
  Location: Cytoplasm
  Function: Transfers and isomerizes the ribose moiety from AdoMet to the 7-aminomethyl group of 7-deazaguanine (preQ1-tRNA) to give epoxyqueuosine (oQ-tRNA).
  Evidence for the pathway: by sequence model
Member: NADPH-dependent 7-cyano-7-deazaguanine reductase, gene queF (Bcep18194_A6065), UniProt Q39D07, EC 1.7.1.13
  7-aminomethyl-7-carbaguanine + 2 NADP(+) = 7-cyano-7-carbaguanine + 2 NADPH + 3 H(+) [RHEA:13409]
  Location: Cytoplasm
  Evidence for the pathway: by sequence model
